Candidate Homo sapiens genes, from OCR of the figure and alias matching: PAH, HPD, HGD, FAH

Caption: The abnormalities in the pathway of tyrosine metabolism in tyrosinemia type I. Tyrosine is provided both directly from dietary sources and by direct conversion of dietary derived phenylalanine through the activity of phenylalanine hydroxylase (PAH). The catabolic enzymatic activity deficient in tyrosinemia type I (HT-1) is indicated (fumarylacetoacetate hydrolase (FAH)). The abnormally accumulated products due to FAH deficiency are indicated along with their clinical effects. Keratitis is not observed in untreated HT-1 patients but when NTBC therapy is used, it produces elevations of blood tyrosine, which can produce ophthalmologic complications, including keratitis. Succinylacetone is derived from accumulated succinylacetate and is directly associated with renal and neurologic effects (Fanconi renal tubular syndrome, porphyric type crises) and directly inhibits the pathway for heme synthesis at the porphobilinogen synthase activity step. The accumulation of increased levels of δ-aminolevulinic acid is associated with the neurologic (porphyric-like) crises observed in untreated HT-1. Fumarylacetoacetate accumulation is felt to be directly associated with the observed ongoing hepatic and renal damage.
Paper: Diagnosis and treatment of tyrosinemia type I: a US and Canadian consensus group review and recommendations. Jeffrey M Chinsky, et al. Genet Med. 2017 Dec;19(12) PMC5729346, F1
Pathway figure: The abnormalities in the pathway of tyrosine metabolism in tyrosinemia type I
